A human gene variant entry

[Variations]
mutations; OmimVar: 139250

[Networks]
GHRH-GH-IGF signaling (nt06324)
JAK-STAT signaling (nt06518)

[Diseases]
Isolated growth hormone deficiency (H02035)

Name of this variant: GH1 mutation
KEGG variant 2688v1, Homo sapiens
Type: Loss of function
Gene: GH1  somatotropin isoform 1 precursor

[References]
Mullis PE. Genetics of isolated growth hormone deficiency. J Clin Res Pediatr Endocrinol 2:52-62 (2010) doi:10.4274/jcrpe.v2i2.52
Takahashi Y et al. Biologically inactive growth hormone caused by an amino acid substitution. J Clin Invest 100:1159-65 (1997) PMID:9276733
Besson A et al. Short stature caused by a biologically inactive mutant growth hormone (GH-C53S). J Clin Endocrinol Metab 90:2493-9 (2005) doi:10.1210/jc.2004-1838
Abdul-Latif H et al. Growth hormone deficiency type IB caused by cryptic splicing of the GH-1 gene. J Pediatr Endocrinol Metab 13:21-8 (2000) doi:10.1515/jpem.2000.13.1.21
